Curated chemical-gene interactions, Comparative Toxicogenomics Database
Organism: Caenorhabditis elegans

The compound results in decreased expression of mRNA:
- aagr-1, aat-1, aat-4, abce-1, abhd-3.2, acd-3, acdh-13, acl-3, acl-6, aco-1, acox-1.1, acox-1.2, acp-5, acs-1, acs-14, acs-22, acs-5, acs-7, add-1, adsl-1, agt-1, alh-11, alh-12, alh-13, alh-5, amt-4, amx-3, aprt-1, aqp-1, aqp-4, argn-1, art-1, asns-2, asp-13, atad-3, atic-1, B0228.7, B0272.3, B0272.4, B0280.9, B0507.3, bcf-1, bckd-1B, bcs-1, bgal-2, btb-17, C01G10.9, C01H6.4, C03A3.2, C05D12.3, C05D2.8, C06H5.6, C07D8.6, C11D2.4, C14A4.6, C14C6.2, C14C6.5, C15B12.1, C18A11.3, C18A3.3, C18E9.5, C23H5.8, C24B9.3, C24D10.6, C25F9.4, C26B2.7, C26B9.5, C29F7.1, C29F7.2, C29F9.2, C30G12.2, C32H11.4, C33G3.4, C34C12.8, C34E10.10, C35A11.4, C35D10.5, C40H1.7, C43E11.9, C44B7.11, C45B2.2, C45E5.1, C48B6.2, C49A9.2, C52B11.5, C53C11.2, C55A6.7, C55B7.3, C56E6.2, cah-5, cbl-1, cdd-1, cdd-2, cdr-2, cdr-6, ceeh-2, ceh-60, cest-10, cest-1.2, cest-15, cest-2.1, cest-2.2, cest-3, cest-33, cest-6, cest-7, cest-9.1, cgr-1, chil-23, cisd-3.1, ckc-1, clc-24, clec-10, clec-160, clec-186, clec-227, clec-49, clec-51, clec-52, clec-53, clec-54, clec-56, clec-57, clec-61, clec-8, clec-85, clec-86, clu-1, cnc-2, cnnm-2, coa-3, coa-4, col-76, coq-8, cox-11, cox-17, cpr-8, cpt-4, cpt-5, cri-3, crn-6, ctsa-1.2, ctsa-3.1, ctsa-4.1, ctsa-4.2, cyn-1, cyp-14A2, cyp-25A1, cyp-25A2, cyp-33E2 (PMID 21408619)
- cyp-35A2, cyp-35A3, cyp-35A5, cytb-5.1, D1054.8, D2023.4, daf-36, dao-5, dap-3, dbt-1, dct-11, ddo-1, ddp-1, dhgd-1, dhod-1, dhrs-4, dhs-2, dhs-21, dhs-23, dhs-25, dhs-3, dhs-7, dif-1, dkc-1, dnj-10, dnj-11, dnj-21, dod-17, dod-18, dph-5, dpyd-1, drd-1, drd-5, drr-2, dsc-4, E02H1.6, ech-2, ech-7, elo-2, elo-5, elo-6, emg-1, ent-1, ent-4, ent-6, F01D5.1, F01D5.2, F01D5.3, F01D5.5, F01F1.2, F07A11.5, F08F8.7, F09B12.3, F09E5.3, F10E7.6, F10E9.4, F14D7.6, F15E6.4, F16F9.4, F19C6.5, F20D6.5, F21C10.9, F21D5.3, F22E5.1, F23B12.7, F25B5.3, F25D1.5, ppcd-1, F26C11.1, F30F8.5, F31D4.8, F32D8.5, F32H5.1, F35C8.5, F35D11.4, F36G3.2, F37C4.6, F38B6.4, F40G9.5, F42A10.6, F42F12.4, F43C1.5, F44E2.9, F44E7.9, F44G4.3, F45G2.8, F46B6.6, F46F2.3, F48D6.4, F49F1.5, F52C12.2, F52C9.3, F52E1.14, F52G2.3, F53A3.7, F53F4.11, F53H8.3, F54B11.11, F55G11.2, F55G11.8, F58B3.4, F58B4.5, F59C12.4, fah-1, fars-2, fat-5, fat-6, fbl-1, fbp-1, fbxa-6, fib-1, folt-2, ftn-1, ftn-2, garr-1, gba-4, gcsh-1, gcsh-2, gcst-1, ges-1, gfi-1, glc-1, gldc-1, gldi-11, gpdh-1, gpx-5, gpx-7, gst-24, gst-26, gst-27, gst-4, gst-42, gst-6, gstk-1, gsto-1, H06H21.8, H25K10.1, H41C03.3, hach-1, haf-4, haf-6, haf-9, hgo-1, hmit-1.1, hmit-1.3, hmt-1, hot-5, hpd-1, hphd-1, hpo-19 (PMID 21408619)
- hprt-1, hrg-1, hrg-11.4, hrg-3, hrg-4, hrg-7, hsp-6, hsp-60, hsp-75, ifc-1, ifc-2, ifg-1, imb-3, jmjd-5, K01D12.8, K04F10.1, K07A1.10, K07B1.4, K07G5.5, K08C7.1, K08D12.3, K08D8.3, K09C4.1, K09C4.5, kars-1, lbp-4, ldp-1, lec-9, let-630, let-754, lipl-1, lipl-2, lips-14, lpd-2, lpl-1, lys-2, lys-6, M02D8.5, M03B6.1, M04C9.4, M106.3, M79.2, maoc-1, mars-1, math-14, math-18, math-35, math-4, math-40, mboa-2, mct-4, mct-6, mfsd-13.2, mfsd-8.2, mpc-1, mppa-1, mpst-1, mpst-3, mrp-3, mrpl-1, mrpl-10, mrpl-11, mrpl-12, mrpl-15, mrpl-16, mrpl-18, mrpl-19, mrpl-20, mrpl-24, mrpl-30, mrpl-34, mrpl-35, mrpl-38, mrpl-4, mrpl-41, mrpl-44, mrpl-49, mrpl-54, mrps-10, mrps-14, mrps-15, mrps-17, mrps-18B, mrps-21, mrps-22, mrps-25, mrps-26, mrps-27, mrps-28, mrps-33, mrps-34, mrps-6, mrps-9, mtrr-1, mtss-1, nas-27, natb-1, ncx-7, ndg-4, nhr-114, nhr-68, nhx-2, nifk-1, nol-16, nol-56, nol-58, npa-1, nrf-6, nspe-1, nspe-7, nspg-11, nspg-12, nspg-8, nssp-59, oac-32, oat-1, oatr-1, odc-1, paic-1, papl-1, pcp-2, pcp-3, pcp-4, PDB1.1, pept-1, pes-9, pfas-1, pges-2, pgm-1, pgp-1, pgp-2, pgp-9, phb-1, phb-2, pho-1, plpp-1.2, pmp-1, pmp-5, poml-2, ppat-1, praf-3, prdx-6, prps-1, prx-19, psme-3, ptps-1, ptr-24, pud-3, pyk-2, pyr-1 (PMID 21408619)
- R02F2.7, R04F11.5, R07B7.10, R07E3.1, R09F10.1, R09H10.3, R09H10.5, R102.4, R10H10.3, R12C12.9, R12E2.11, R193.2, rbd-1, rips-1, romo-1, rpac-19, rpb-8, rpc-2, rpc-25, rpia-1, rpoa-2, rrp-8, rsp-6, sams-1, scav-4, scav-5, scav-6, sdz-24, serr-1, slc-25A10, slc-25A32, slc-36.2, slc-46A, slcr-46.1, slcr-46.3, smd-1, spl-1, spp-23, spp-4, srdh-1, srh-237, srx-58, ssb-1, stdh-1, sucg-1, sur-5, T03F7.7, T05C3.6, T05E12.6, T05E7.1, T05F1.11, gtnt-42, T07D3.9, T09A5.5, T09B4.8, T11B7.2, T13G4.4, T15B7.1, T16G12.1, T16G1.6, T19C9.8, T19D12.1, T19D12.2, T21C9.6, T24C12.3, T28D6.6, tag-10, tag-267, tag-281, timm-17B.1, tin-10, tin-13, tin-44, tin-9.1, tkt-1, tmem-189, tomm-20, tomm-22, tomm-40, tomm-7, tomm-70, trd-1, trpp-12, tsfm-1, tsp-10, ttc-4, ttr-44, tufm-1, tufm-2, txdc-17, tyms-1, ugt-1, ugt-12, ugt-17, ugt-19, ugt-21, ugt-22, ugt-26, ugt-43, ugt-46, ugt-47, ugt-48, ugt-5, ugt-51, ugt-53, ugt-6, ugt-62, umps-1, utp-20, ver-2, vit-1, vit-2, vit-4, vit-5, vit-6, W01A11.1, W02H5.8, W03D2.6, W04C9.4, W07G4.5, wdr-12, xdh-1, Y105C5B.15, Y105C5B.9, Y116A8C.27, Y14H12A.1, Y16B4A.2, Y17D7B.7, Y17G7B.12, Y22D7AL.10, Y32F6B.1, Y39B6A.1, Y40H7A.10, Y41D4B.17, Y43F8C.13, Y45F3A.1, Y48A6B.3, gda-1, Y48E1B.8, Y49E10.18, Y49F6B.2, Y54E10A.10, Y54F10AM.8, Y54G9A.7, Y62E10A.6, Y66H1A.5, Y69H2.9, Y71H2AM.1, pifk-1A, Y7A5A.1 (PMID 21408619)
- Y95D11A.1, ZC196.5, ZC434.4, zig-3, zip-3, ZK1127.4, ZK1307.1, ZK185.3, ZK228.4, ZK512.2, ZK593.3, ZK673.1, ZK686.2, ZK742.3, ZK856.5 (PMID 21408619)

The compound results in increased expression of mRNA:
- abhd-14, abt-2, abt-4, acox-1.5, acs-2, adh-1, akt-2, allo-1, alx-1, arrd-24, arrd-7, arrd-8, asp-17, atg-13, atg-16.2, atg-18, B0024.4, B0244.10, B0281.3, B0348.2, B0546.4, bath-25, bbln-1, best-1, bigr-1, C01A2.4, C03B1.14, C06B3.6, C06B8.7, C06E1.1, C06E4.8, C07E3.3, C07E3.9, C07H4.1, C08E8.4, C08F11.13, C14B1.3, C15A11.4, C15H9.11, C16B8.3, C18A11.1, C18B2.4, C18H9.6, C23G10.11, C23H4.6, C25E10.10, C25E10.8, C25H3.10, C31H5.4, C33H5.13, C35C5.8, C35C5.9, C36B1.6, C37C3.10, C38H2.2, C42D4.13, C42D8.1, C44H9.6, C47D12.5, C49C3.9, fdr-1, C49G7.10, C49G7.12, C50B8.4, C50F4.9, C50F7.5, C53B7.3, C55B6.1, C56A3.4, cbp-2, cbp-3, ccm-3, cdc-42, cdc-50.B, cdf-1, cdr-4, ced-1, ced-10, ced-6, cest-26, cest-32, chat-1, chdp-1, cht-1, chts-1, ckb-2, ckb-4, clc-1, clc-12, clc-13, clc-19, clc-21, clc-25, cld-9, clec-145, clec-17, clec-221, clec-230, clec-240, clec-264, clec-4, clec-45, clec-5, clp-4, cnp-3, cpg-8, cpn-1, cpr-3, crim-1, crml-1, ctl-2, ctns-1, cul-6, cup-16, cyp-13A1, cyp-13A5, cyp-33A1, cyp-33C8, cyp-35B1, D1054.5, daf-14, ddi-1, dhhc-1, dhhc-10, dhs-14, did-2, dur-1, egal-1, egc-3, egrh-1, endu-1, epg-4, ets-4, ets-9, exc-5, F01D5.8, F07H5.10, F08B12.4, F08G2.4, F09F7.6, F09F9.3, F10C2.3, F10E9.12, F13A7.11, F14B8.5, F14F9.4, F15B9.6, F16B4.2, F16H6.10, F17C11.11 (PMID 21408619)
- F17C11.4, F19C6.2, F20G2.5, F21C10.10, F21C10.4, F21G4.1, F22B5.4, F22E5.6, F22H10.2, F23H11.4, F23H12.3, F25E5.8, F25F2.1, F26E4.7, F26F12.3, F28H1.1, F32A5.8, F34H10.3, F35D11.3, F35E12.10, F35E12.9, F35F10.13, F37C12.10, F37C4.5, F39G3.4, F41B4.3, F41C3.8, F41G4.8, F42C5.3, F45D3.4, F46C5.1, F47D12.6, F52B11.5, F52E4.5, F53A9.1, F53A9.6, F53A9.8, F53B2.8, F53C11.1, F53E10.1, F54B8.4, F54D1.6, F55B11.4, F56D2.5, F56D5.6, faah-2, far-6, fbxa-105, fbxa-12, fbxa-14, fbxa-150, fbxa-53, fbxa-67, fbxa-74, fbxc-50, fbxc-58, fdps-1, fis-2, fos-1, frm-10, gem-4, gldi-4, gldi-7, gly-13, gpa-17, gst-16, gst-22, H06I04.6, H14A12.5, H20E11.1, H20E11.2, haf-7, hint-3, hipr-1, hmp-1, hmr-1, hsp-16.2, hsp-4, hum-2, ifd-2, ifo-1, ins-11, ipla-2, irg-2, istr-1, itx-1, jun-1, K02B7.3, K02E10.6, K05B2.4, K08D8.6, K09D9.1, K10B4.3, K10D11.5, K11H12.4, K11H12.5, kgb-1, kgb-2, kin-18, kreg-1, lact-3, lec-11, lec-8, let-502, lgg-1, lgg-2, lin-24, lips-6, lmbr-1, lst-4, lys-3, M01A8.1, M01H9.3, M02B1.3, M02H5.8, M04F3.4, M28.8, M60.4, magu-2, math-24, mcp-1, mek-1, mel-26, memo-1, mig-2, mstr-1, mtl-1, mvb-12, mvk-1, nadk-1, nex-1, nex-2, nhr-112, nhr-117, nhr-178, nhr-202, nhr-203, nhr-213, nhr-247, nhr-50, nhr-6, nhr-63, nhr-98, nmat-1, nmgp-1, oac-14, oac-31, obr-4, pals-32, pals-39 (PMID 21408619)
- par-6, pcm-1, pcs-1, pek-1, pfn-1, phaf-1, pho-14, pkc-3, plpp-1.1, pqn-89, pvf-1, R02D5.3, R05G6.10, R07A4.2, R07C12.1, R07G3.8, R08H2.8, R11H6.4, rab-11.1, rab-11.2, rabr-1, ral-1, rcan-1, rcd-1, rhi-1, rom-1, rpa-2, rsd-2, sax-1, scrm-1, scrm-4, sdz-35, sek-1, sem-5, ser-3, sid-2, sir-2.3, skr-3, skr-5, sli-1, sma-1, sma-3, spg-20, spp-27, sqst-1, srp-7, srt-22, stim-1, sto-1, str-124, strm-1, suco-1, sup-36, swt-6, syx-2, T01D3.6, T04A6.1, T05F1.9, T09F5.12, T12A7.6, T12D8.5, T12G3.4, T19C4.5, T19D12.4, T20D4.11, T20D4.12, T22B7.3, T23F4.2, T23G11.7, T24B8.4, T26H5.4, T28A11.19, T28B11.1, T28B8.1, tag-120, tag-196, tag-234, tag-244, tank-1, tasp-1, tat-1, tat-2, tat-4, tba-7, tbc-2, thk-1, thn-1, tir-1, trx-3, tsp-1, tsp-2, tth-1, ttm-1, ttm-2, ttm-5, ttr-17, ttr-23, ttr-26, ttr-51, ttr-54, tts-1, txbp-3, txt-19, txt-9, ubr-4, ugt-18, ugt-25, ugt-44, unc-60, unc-64, valv-1, vhp-1, vps-2, vps-24, vps-28, vps-32.1, vps-60, vsra-1, W01F3.2, W04A8.4, W04B5.3, W06B4.2, W07B8.4, W08A12.2, W09G12.7, wdfy-2, Y105C5B.5, Y116A8C.29, Y17D7B.2, Y17G7B.17, Y17G7B.8, Y22D7AL.15, Y37D8A.16, Y37D8A.6, Y37H2A.14, Y38F1A.2, Y39B6A.5, Y41C4A.32, Y41D4B.15, Y43C5A.3, Y43C5B.3, Y43F8B.14, Y43F8B.9, Y45G5AM.3, Y46D2A.1, Y46D2A.2, Y46G5A.20, Y47G6A.5, Y47H10A.5, Y51A2D.13 (PMID 21408619)
- Y51H4A.25, Y53F4B.45, Y53H1B.2, Y54G11A.4, Y56A3A.33, Y58A7A.3, Y58A7A.5, Y60A3A.8, Y60C6A.1, Y66D12A.24, Y75B8A.28, Y75B8A.39, ZC443.3, zip-10, zip-5, ZK1037.6, ZK105.1, ZK1055.6, ZK1055.7, ZK154.6, ZK418.7, ZK632.10, ZK632.12, ZK637.14, ZK896.4, ZK896.5, zmp-1 (PMID 21408619)

The compound results in increased phosphorylation of protein:
- kgb-1 (PMID 21408619)

The compound results in increased splicing of mRNA:
- xbp-1 (PMID 21408619)

Interactions in context:
- ALG-5 protein results in decreased susceptibility to the compound (PMID 21408619)
- ALGN-13 protein results in decreased susceptibility to the compound (PMID 21408619)
- ALGN-14 protein results in decreased susceptibility to the compound (PMID 21408619)
- KGB-1 protein affects the reaction [the compound results in decreased expression of AMT-4 mRNA] (PMID 21408619)
- ARX-3 protein results in decreased susceptibility to the compound (PMID 21408619)
- ARX-5 protein results in decreased susceptibility to the compound (PMID 21408619)
- ARX-7 protein results in decreased susceptibility to the compound (PMID 21408619)
- BATH-44 protein results in decreased susceptibility to the compound (PMID 21408619)
- BEN-1 protein affects the susceptibility to the compound (PMID 20231450)
- C42C1.19 protein results in decreased susceptibility to the compound (PMID 21408619)
- CAB-1 protein results in decreased susceptibility to the compound (PMID 21408619)
- CAP-1 protein results in decreased susceptibility to the compound (PMID 21408619)
- CCR-4 protein results in decreased susceptibility to the compound (PMID 21408619)
- KGB-1 protein affects the reaction [the compound results in increased expression of CDC-50.B mRNA] (PMID 21408619)
- CDK-8 protein results in decreased susceptibility to the compound (PMID 21408619)
- CGP-1 protein results in decreased susceptibility to the compound (PMID 21408619)
- CGT-3 protein results in decreased susceptibility to the compound (PMID 21408619)
- KGB-1 protein affects the reaction [the compound results in decreased expression of CLEC-57 mRNA] (PMID 21408619)
- SEK-1 protein affects the reaction [the compound results in decreased expression of CLEC-57 mRNA] (PMID 21408619)
- COGC-1 protein results in decreased susceptibility to the compound (PMID 21408619)
- COL-150 protein results in decreased susceptibility to the compound (PMID 21408619)
- CYTB-5.1 protein results in decreased susceptibility to the compound (PMID 21408619)
- DPM-3 protein results in decreased susceptibility to the compound (PMID 21408619)
- DVE-1 protein results in decreased susceptibility to the compound (PMID 21408619)
- EGL-8 protein results in decreased susceptibility to the compound (PMID 21408619)
- EPG-4 protein results in decreased susceptibility to the compound (PMID 21408619)
- EXOC-8 protein results in decreased susceptibility to the compound (PMID 21408619)
- SEK-1 protein affects the reaction [the compound results in decreased expression of F52G2.3 mRNA] (PMID 21408619)
- FBXA-121 protein results in decreased susceptibility to the compound (PMID 21408619)
- FBXA-195 protein results in decreased susceptibility to the compound (PMID 21408619)
- FOS-1 protein results in decreased susceptibility to the compound (PMID 21408619)
- GCK-3 protein results in decreased susceptibility to the compound (PMID 21408619)
- GER-1 protein results in decreased susceptibility to the compound (PMID 21408619)
- GPAA-1 protein results in decreased susceptibility to the compound (PMID 21408619)
- HERC-1 protein results in decreased susceptibility to the compound (PMID 21408619)
- HIPR-1 protein results in decreased susceptibility to the compound (PMID 21408619)
- HPO-10 protein results in decreased susceptibility to the compound (PMID 21408619)
- HPO-11 protein results in decreased susceptibility to the compound (PMID 21408619)
- HPO-13 protein results in decreased susceptibility to the compound (PMID 21408619)
- HPO-15 protein results in decreased susceptibility to the compound (PMID 21408619)
- HPO-18 protein results in decreased susceptibility to the compound (PMID 21408619)
- HPO-19 protein results in decreased susceptibility to the compound (PMID 21408619)
- HPO-2 protein results in decreased susceptibility to the compound (PMID 21408619)
- HPO-25 protein results in decreased susceptibility to the compound (PMID 21408619)
- HPO-26 protein results in decreased susceptibility to the compound (PMID 21408619)
- HPO-27 protein results in decreased susceptibility to the compound (PMID 21408619)
- HPO-28 protein results in decreased susceptibility to the compound (PMID 21408619)
- HPO-29 protein results in decreased susceptibility to the compound (PMID 21408619)
- HPO-30 protein results in decreased susceptibility to the compound (PMID 21408619)
- HPO-31 protein results in decreased susceptibility to the compound (PMID 21408619)
- HPO-32 protein results in decreased susceptibility to the compound (PMID 21408619)
- HPO-33 protein results in decreased susceptibility to the compound (PMID 21408619)
- HPO-34 protein results in decreased susceptibility to the compound (PMID 21408619)
- HPO-35 protein results in decreased susceptibility to the compound (PMID 21408619)
- HPO-36 protein results in decreased susceptibility to the compound (PMID 21408619)
- HPO-37 protein results in decreased susceptibility to the compound (PMID 21408619)
- HPO-38 protein results in decreased susceptibility to the compound (PMID 21408619)
- HPO-39 protein results in decreased susceptibility to the compound (PMID 21408619)
- HPO-40 protein results in decreased susceptibility to the compound (PMID 21408619)
- HPO-41 protein results in decreased susceptibility to the compound (PMID 21408619)
- HPO-42 protein results in decreased susceptibility to the compound (PMID 21408619)
- HPO-6 protein results in decreased susceptibility to the compound (PMID 21408619)
- HPO-7 protein results in decreased susceptibility to the compound (PMID 21408619)
- HPO-8 protein results in decreased susceptibility to the compound (PMID 21408619)
- HPO-9 protein results in decreased susceptibility to the compound (PMID 21408619)
- JUN-1 protein affects the reaction [the compound results in increased expression of HSP-4 mRNA] (PMID 21408619)
- KGB-1 protein affects the reaction [the compound results in increased expression of HSP-4 mRNA] (PMID 21408619)
- IFO-1 protein results in decreased susceptibility to the compound (PMID 21408619)
- KGB-1 protein affects the reaction [the compound results in increased expression of IFO-1 mRNA] (PMID 21408619)
- INS-31 protein results in decreased susceptibility to the compound (PMID 21408619)
- JUN-1 protein affects the reaction [the compound results in increased expression of TTM-2 mRNA] (PMID 21408619)
- JUN-1 protein affects the reaction [the compound results in increased splicing of XBP-1 mRNA] (PMID 21408619)
- JUN-1 protein results in decreased susceptibility to the compound (PMID 21408619)
- KGB-1 protein affects the reaction [the compound results in increased expression of JUN-1 mRNA] (PMID 21408619)
- SEK-1 protein affects the reaction [the compound results in increased expression of JUN-1 mRNA] (PMID 21408619)
- KGB-1 protein affects the reaction [the compound results in increased expression of KIN-18 mRNA] (PMID 21408619)
- KGB-1 protein affects the reaction [the compound results in increased expression of TTM-1 mRNA] (PMID 21408619)
- KGB-1 protein affects the reaction [the compound results in increased expression of TTM-2 mRNA] (PMID 21408619)
- KGB-1 protein affects the reaction [the compound results in increased expression of TTM-5 mRNA] (PMID 21408619)
- KGB-1 protein affects the reaction [the compound results in increased splicing of XBP-1 mRNA] (PMID 21408619)
- KGB-1 protein results in decreased susceptibility to the compound (PMID 21408619)
- KIN-18 protein results in decreased susceptibility to the compound (PMID 21408619)
- KQT-3 protein results in decreased susceptibility to the compound (PMID 21408619)
- SEK-1 protein affects the reaction [the compound results in increased expression of LACT-3 mRNA] (PMID 21408619)
- LAP-1 protein results in decreased susceptibility to the compound (PMID 21408619)
- LET-60 protein results in decreased susceptibility to the compound (PMID 21408619)
- LEV-8 protein affects the susceptibility to the compound (PMID 20231450)
- MAB-31 protein results in decreased susceptibility to the compound (PMID 21408619)
- MCA-1 protein results in decreased susceptibility to the compound (PMID 21408619)
- MDH-2 protein results in decreased susceptibility to the compound (PMID 21408619)
- MEK-1 protein results in decreased susceptibility to the compound (PMID 21408619)
- MYS-1 protein results in decreased susceptibility to the compound (PMID 21408619)
- NCK-1 protein results in decreased susceptibility to the compound (PMID 21408619)
- NHR-127 protein results in decreased susceptibility to the compound (PMID 21408619)
- NSY-1 protein results in decreased susceptibility to the compound (PMID 21408619)
- NTL-4 protein results in decreased susceptibility to the compound (PMID 21408619)
- OAC-29 protein results in decreased susceptibility to the compound (PMID 21408619)
- OBR-1 protein results in decreased susceptibility to the compound (PMID 21408619)
- OSR-1 protein results in decreased susceptibility to the compound (PMID 21408619)
- PIGK-1 protein results in decreased susceptibility to the compound (PMID 21408619)
- PIGS-1 protein results in decreased susceptibility to the compound (PMID 21408619)
- PIGW-1 protein results in decreased susceptibility to the compound (PMID 21408619)
- PNK-1 protein results in decreased susceptibility to the compound (PMID 21408619)
- PRX-19 protein results in decreased susceptibility to the compound (PMID 21408619)
- PRX-2 protein results in decreased susceptibility to the compound (PMID 21408619)
- PRX-6 protein results in decreased susceptibility to the compound (PMID 21408619)
- SCAV-4 protein results in decreased susceptibility to the compound (PMID 21408619)
- SEC-8 protein results in decreased susceptibility to the compound (PMID 21408619)
- SEK-1 protein affects the reaction [the compound results in increased expression of TTM-1 mRNA] (PMID 21408619)
- SEK-1 protein results in decreased susceptibility to the compound (PMID 21408619)
- SHW-3 protein results in decreased susceptibility to the compound (PMID 21408619)
- SPCS-2 protein results in decreased susceptibility to the compound (PMID 21408619)
- SPHK-1 protein results in decreased susceptibility to the compound (PMID 21408619)
- SRG-45 protein results in decreased susceptibility to the compound (PMID 21408619)
- SRG-59 protein results in decreased susceptibility to the compound (PMID 21408619)
- SRI-64 protein results in decreased susceptibility to the compound (PMID 21408619)
- SRW-100 protein results in decreased susceptibility to the compound (PMID 21408619)
- SRW-43 protein results in decreased susceptibility to the compound (PMID 21408619)
- SRW-71 protein results in decreased susceptibility to the compound (PMID 21408619)
- SYX-17 protein results in decreased susceptibility to the compound (PMID 21408619)
- TAT-4 protein results in decreased susceptibility to the compound (PMID 21408619)
- TIR-1 protein results in decreased susceptibility to the compound (PMID 21408619)
- TTM-5 protein results in decreased susceptibility to the compound (PMID 21408619)
- UNC-43 protein results in decreased susceptibility to the compound (PMID 21408619)
- UNC-50 protein affects the susceptibility to the compound (PMID 20231450)
- UNC-50 protein results in decreased susceptibility to the compound (PMID 21408619)
- UNC-63 protein affects the susceptibility to the compound (PMID 20231450)
- VPS-20 protein results in decreased susceptibility to the compound (PMID 21408619)
- VPS-32.2 protein results in decreased susceptibility to the compound (PMID 21408619)
- WDR-20 protein results in decreased susceptibility to the compound (PMID 21408619)
- WIP-1 protein results in decreased susceptibility to the compound (PMID 21408619)

Effects on cell and tissue processes:
- [LEV-8 protein affects the susceptibility to the compound] which affects oviposition (PMID 20231450)

Compound: insecticidal crystal protein, Bacillus Thuringiensis (MeSH C030956)
